# UDP-2,3-bis(3-hydroxytetradecanoyl)glucosamine:2,3-bis-(3-hydroxytetradecanoyl)-alpha-D-glucosaminyl-1-phosphate 2,3-bis(3-hydroxytetradecanoyl)-glucosaminyltransferase
KEGG reaction R04606

## Equation
UDP-2,3-bis(3-hydroxytetradecanoyl)glucosamine + Lipid X <=> UDP + Lipid A disaccharide

## Compounds
UDP (C00015, C9H14N2O12P2)
UDP-2,3-bis(3-hydroxytetradecanoyl)glucosamine (C04652, C43H77N3O20P2)
Lipid X (C04824, C34H66NO12P)
Lipid A disaccharide (C04932, C68H129N2O20P)

## Substrate-product pairs
UDP / UDP-2,3-bis(3-hydroxytetradecanoyl)glucosamine (RC00005)
Lipid X / Lipid A disaccharide (RC00059)

## Pathways
Lipopolysaccharide biosynthesis (map00540)
Metabolic pathways (map01100)

## Modules
KDO2-lipid A biosynthesis, Raetz pathway, LpxL-LpxM type (M00060)

## Enzymes
lipid-A-disaccharide synthase (EC 2.4.1.182)

## Orthologs
lipid-A-disaccharide synthase (lpxB, K00748): Arabidopsis LpxB; E. coli lpxB

## Cross-references
RHEA: 22671
